SKIV2L2: innate immunity interactions
Curated in InnateDB. Organism: Homo sapiens.

- BMI1 interacts with SKIV2L2 (physical association). coimmunoprecipitation, epithelial cell, prostate gland, PMID 24457600; affinity chromatography technology, PMID 24457600
- SKIV2L2 interacts with KHSRP (physical association). anti tag coimmunoprecipitation, kidney cell line, PMID 17177604
- SKIV2L2 interacts with Stat3 (physical association). pull down, epithelial cell, embryonic kidney cell line, PMID 24013128